A pathway curated in 3 organisms.

Members:
- Bifunctional glutathionylspermidine synthetase/amidase (EC 3.5.1.78, 6.3.1.8), 2 proteins: spermidine + glutathione + ATP = glutathionylspermidine + ADP + phosphate + H(+); glutathionylspermidine + H2O = spermidine + glutathione
- Spermidine coumaroyl-CoA acyltransferase (EC 2.3.1.249), 1 protein: 2 (E)-4-coumaroyl-CoA + spermidine = N(1),N(8)-bis(coumaroyl)-spermidine + 2 CoA + 2 H(+)
- Spermidine sinapoyl-CoA acyltransferase (EC 2.3.1.248), 1 protein: 2 (E)-sinapoyl-CoA + spermidine = N(1),N(8)-bis[(E)-sinapoyl]-spermidine + 2 CoA + 2 H(+)

Pathway: spermidine metabolism (amine and polyamine metabolism).
